Organism: Arabidopsis thaliana
Cofactors: Pyridoxal 5'-phosphate
EC: 4.2.3.1

## Function
Catalyzes the gamma-elimination of phosphate from L-phosphohomoserine and the beta-addition of water to produce L-threonine.

## Reactions catalysed
O-Phospho-4-hydroxy-L-threonine + Water => 4-Hydroxy-L-threonine + Phosphate

Enzyme or complex: Threonine synthase 2 (TS2, UniProt Q9SSP5)